ternatin C3 biosynthesis

Source: MetaCyc pathway diagram

Identifier: PWY-7280

Processes:
1. ternatin C5 + 1-O-(4-coumaroyl)-β-D-glucose => ternatin C3 + D-glucopyranose
   catalysed by: delphinidin 3-(6"-malonyl)glucoside-3',5'-diglucoside 6"'-p-coumaroyltransferase (SPLCAT1 subunit 1, SPLCAT1 subunit 2)
